Relations of Homo sapiens SLC16A4 in Comparative Toxicogenomics Database, through Pathway Commons
This database curates links between chemicals and genes. Its gene-to-gene pairs are inferred by rule, often only because both genes are linked to the same chemical, so the cited papers may not show a direct effect.

SLC16A4 has its expression controlled by NOG [PMID 27188386]; PPARA [PMID 19710929]; TGFB1 [PMID 30165855].
SLC16A4 is affected by 17beta-estradiol [PMID 19619570, 30165855, 32145629]; 2,3,7,8-tetrachlorodibenzodioxine [PMID 19619570, 21632981, 22298810]; 5-aza-2'-deoxycytidine [PMID 17145863]; CGP 52608 [PMID 28238834]; acrolein [PMID 32699268]; aflatoxin B1 [PMID 27153756]; all-trans-retinoic acid [PMID 16249480]; alpha-pinene [PMID 32699268]; ammonium hexachloroplatinate [PMID 19110044]; aristolochic acid A [PMID 33212167]; benzo[a]pyrene [PMID 20106945, 21632981, 27901495, 32234424]; beta-naphthoflavone [PMID 32858204]; cisplatin [PMID 27392435, 30871063]; cyclosporin A [PMID 20106945, 21632981, 25562108, 27989131]; diethylstilbestrol [PMID 36621641]; dorsomorphin [PMID 27188386]; doxorubicin [PMID 29803840]; hexamethylene diisocyanate [PMID 19110044]; irinotecan [PMID 15956246]; iron dichloride [PMID 35984750]; ozone [PMID 32699268]; palbociclib [PMID 22869556]; panobinostat [PMID 26272509, 27188386]; perfluorooctanoic acid [PMID 36326898]; phenylmercury acetate [PMID 26272509, 27188386].
SLC16A4 is affected by pirinixic acid [PMID 19710929]; quercetin [PMID 21632981]; quercitrin [PMID 25193878]; sulforaphane [PMID 31838189]; sunitinib [PMID 31533062]; temozolomide [PMID 31758290]; trichostatin A [PMID 24935251, 26272509, 27188386]; trimellitic anhydride [PMID 19110044]; valproic acid [PMID 23179753, 23527032, 24383497, 24935251, 26272509, 27188386]; volatile organic compound [PMID 32699268]; vorinostat [PMID 26272509, 27188386]; zidovudine [PMID 24292225]; zoledronic acid [PMID 24714768].
SLC16A4 is in a complex with RORA.